Organism: Homo sapiens

Regulation collected from pathway and interaction resources:
1. Binding partners, no direction known: ABL1 [DOMINO, SPIKE; PMID 17474147]; FYN [DOMINO, SPIKE; PMID 17474147]; NCK1 [DOMINO, SPIKE; PMID 17474147]; PIK3R1 [DOMINO, SPIKE; PMID 17474147]; VAPA [ELM, HINT; PMID 26898182, 30741634, 33961781, 35271311]

Intercellular roles and location: intracellular

Target: VPS13A
Identifier: Q96RL7
Protein name: Intermembrane lipid transfer protein VPS13A